Ortholog: apolipoprotein F
KEGG ortholog K25363
Symbol: APOF

## Genes in model organisms
- Homo sapiens (human): APOF
